A lipid-related gene of Macaca mulatta (LIPID MAPS Proteome Database).

Similarity: Contains 2 PH domains.
GO function: phosphatidylinositol-3,4-bisphosphate binding (IEA)
GO process: androgen metabolic process (IEA); B cell receptor signaling pathway (IEA); cellular response to hydrogen peroxide (IEA); establishment of protein localization (IEA); estrogen metabolic process (IEA); face morphogenesis (IEA); Leydig cell differentiation (IEA); luteinization (IEA); multicellular organism growth (IEA); negative regulation of protein kinase B signaling (IEA); palate development (IEA); phosphatidylinositol 3-kinase signaling (IEA); platelet-derived growth factor receptor signaling pathway (IEA); post-embryonic development (IEA); ruffle organization (IEA); skeletal system morphogenesis (IEA); spermatogenesis (IEA)
GO component: cytoplasm (IEA); extracellular vesicular exosome (IEA); nucleus (IEA); ruffle membrane (IEA)
Domains: Pleckstrin homology domain; Pleckstrin homology-like domain

Together, these records describe PLEKHA1, pleckstrin homology domain containing, family A (phosphoinositide binding specific) member 1 (Macaca mulatta).